SIGLEC16 (Homo sapiens): relations recorded in Comparative Toxicogenomics Database

SIGLEC16 is affected by S-(1,2-dichlorovinyl)-L-cysteine [PMID 35811015]; aristolochic acid A [PMID 33212167]; benzo[a]pyrene [PMID 27901495]; cadmium dichloride [PMID 21457566]; cisplatin [PMID 27392435]; dexamethasone [PMID 25047013]; lipopolysaccharide [PMID 35811015]; valproic acid [PMID 29154799].